A KEGG ortholog group

Diseases
* Spermatogenic failure (H01282)

Functional classification
* KEGG Orthology (KO) > Brite Hierarchies > Protein families: genetic information processing > DNA replication proteins
* DNA replication proteins > Eukaryotic type > DNA Replication Termination Factors > Telomere proteins > TERB1-TERB2-MAJIN complex

This ortholog is telomere repeats-binding bouquet formation protein 2.
KEGG ortholog K25750
Symbol: TERB2

Genes in model organisms
* Homo sapiens (human): TERB2
* Mus musculus (house mouse): Terb2
* Rattus norvegicus (rat): Terb2
* Danio rerio (zebrafish): terb2

References
* da Cruz I et al. The TERB1-TERB2-MAJIN complex of mouse meiotic telomeres dates back to the common ancestor of metazoans. BMC Evol Biol 20:55 (2020) doi:10.1186/s12862-020-01612-9
